# Rv1219c regulon

Organism: Mycobacterium tuberculosis H37Rv
Source: Abasy Atlas

Activated targets (2):
- Rv3714c, hypothetical protein: weak evidence
- Rv1219c, transcriptional regulator: weak evidence

Repressed targets (5):
- Rv1249c, membrane protein: weak evidence
- ffh, signal recognition particle protein: weak evidence
- Rv1250, MFS drug transporter: weak evidence
- Rv2729c, integral membrane protein: weak evidence
- clpB, chaperone protein ClpB: weak evidence

Targets with no stated sign (19):
- Rv0991c, hypothetical protein: weak evidence
- Rv2292c, hypothetical protein: weak evidence
- Rv2730, hypothetical protein: weak evidence
- ppk2, polyphosphate kinase: weak evidence
- Rv0837c, hypothetical protein: weak evidence
- Rv2910c, hypothetical protein: weak evidence
- frr, ribosome recycling factor: weak evidence
- smc, chromosome partition protein Smc: weak evidence
- Rv0302, transcriptional regulator: weak evidence
- Rv0385, monooxygenase: weak evidence
- Rv2917, alanine/arginine-rich protein: weak evidence
- Rv3233c, pseudo: weak evidence
- whiB1, transcriptional regulator WhiB1: weak evidence
- vapC2, ribonuclease VapC2: weak evidence
- pyrH, uridylate kinase: weak evidence
- Rv3528c, hypothetical protein: weak evidence
- sugB, sugar ABC transporter permease SugB: weak evidence
- PE15, PE family protein PE15: weak evidence
- Rv1101c, hypothetical protein: weak evidence

Regulator gene: transcriptional regulator
